Reaction: H(+) (MNXM1) + ADP (MNXM40333) + UDP-N-acetyl-alpha-D-muramoyl-L-alanyl-D-glutamate (MNXM741611) + phosphate (MNXM9) = D-glutamate (MNXM331) + ATP (MNXM3) + UDP-N-acetyl-alpha-D-muramoyl-L-alanine (MNXM732162)
Mass and charge balanced.
Compounds:
- H(+) (MNXM1; mnx:PROTON), H, charge 1, SMILES [H+]
- ADP (MNXM40333; chebi:456216), C10H12N5O10P2, charge -3, SMILES NC1=NC=NC2=C1N=CN2[C@@H]1O[C@H](COP(=O)([O-])OP(=O)([O-])[O-])[C@@H](O)[C@H]1O
- UDP-N-acetyl-alpha-D-muramoyl-L-alanyl-D-glutamate (MNXM741611; chebi:83900), C28H39N5O23P2, charge -4, SMILES CC(=O)N[C@H]1[C@@H](OP(=O)([O-])OP(=O)([O-])OC[C@H]2O[C@@H](N3C=CC(=O)NC3=O)[C@H](O)[C@@H]2O)O[C@H](CO)[C@@H](O)[C@@H]1O[C@H](C)C(=O)N[C@@H](C)C(=O)N[C@H](CCC(=O)[O-])C(=O)[O-]
- phosphate (MNXM9; chebi:43474), HO4P, charge -2, SMILES [H]OP(=O)([O-])[O-]
- D-glutamate (MNXM331; chebi:29986), C5H8NO4, charge -1, SMILES [NH3+][C@H](CCC(=O)[O-])C(=O)[O-]
- ATP (MNXM3; chebi:30616), C10H12N5O13P3, charge -4, SMILES NC1=NC=NC2=C1N=CN2[C@@H]1O[C@H](COP(=O)([O-])OP(=O)([O-])OP(=O)([O-])[O-])[C@@H](O)[C@H]1O
- UDP-N-acetyl-alpha-D-muramoyl-L-alanine (MNXM732162; chebi:83898), C23H33N4O20P2, charge -3, SMILES CC(=O)N[C@H]1[C@@H](OP(=O)([O-])OP(=O)([O-])OC[C@H]2O[C@@H](N3C=CC(=O)NC3=O)[C@H](O)[C@@H]2O)O[C@H](CO)[C@@H](O)[C@@H]1O[C@H](C)C(=O)N[C@@H](C)C(=O)[O-]

The same reaction in each source database:
- BiGG: ADP C10H12N5O10P2 + H+ + Phosphate + UDP-N-acetylmuramoyl-L-alanyl-D-glutamate = ATP C10H12N5O13P3 + D-Glutamate + UDP-N-acetylmuramoyl-L-alanine
- KEGG: ATP + UDP-N-acetylmuramoyl-L-alanine + D-Glutamate <=> ADP + Orthophosphate + UDP-N-acetylmuramoyl-L-alanyl-D-glutamate
- MetaCyc: UDP-N-acetyl-alpha-D-muramoyl-L-alanine + D-glutamate + ATP => UDP-N-acetyl-alpha-D-muramoyl-L-alanyl-D-glutamate + phosphate + ADP + H+
- Rhea: UDP-N-acetyl-alpha-D-muramoyl-L-alanine + D-glutamate + ATP = UDP-N-acetyl-alpha-D-muramoyl-L-alanyl-D-glutamate + ADP + phosphate + H(+)
- SABIO-RK: ATP + D-Glutamate + UDP-N-acetylmuramoyl-L-alanine = ADP + Phosphate + UDP-N-acetylmuramoyl-L-alanyl-D-glutamate
- ModelSEED: ATP + D-Glutamate + UDP-N-acetylmuramoyl-L-alanine = ADP + Phosphate + H+ + UDP-N-acetylmuramoyl-L-alanyl-D-glutamate
- VMH: ATP + D-Glutamate + UDP-N-acetylmuramoyl-L-alanine => h + ADP + hydrogenphosphate + UDP-N-acetylmuramoyl-L-alanyl-D-glutamate

Names: UDP-N-acetylmuramoyl-L-alanyl-D-glutamate synthetase; UDP-N-acetylmuramoyl-L-alanine:D-glutamate ligase (ADP-forming); UDP-N-acetylmuramoyl-L-alanine:D-glutamate ligase(ADP-forming); D-glutamate ligase; D-glutamate-adding enzyme; MurD synthetase; R02783; UDP-Mur-NAC-L-Ala:D-Glu ligase; UDP-N-acetylmuramoyl-L-alanine-D-glutamate ligase; UDP-N-acetylmuramoyl-L-alanine:glutamate ligase (ADP-forming); UDP-N-acetylmuramoyl-L-alanyl-D-glutamatesynthetase; UDP-N-acetylmuramoylalanine-D-glutamate ligase; udp-n-acetylmuramoylalanine--d-glutamate ligase; uridine diphospho-N-acetylmuramoylalanyl-D-glutamate synthetase; UDP-N-acetylmuramoyl-L-alanine--D-glutamate ligase
EC numbers: 6.3.2.9 (UDP-N-acetylmuramoyl-L-alanine--D-glutamate ligase)
Source identifiers: BiGG UAMAGS, KEGG R02783, MetaCyc UDP-NACMURALA-GLU-LIG-RXN, Rhea 16429, SABIO-RK 2659, ModelSEED rxn02008, VMH UAMAGS
MetaNetX MNXR146662
